Reaction: H2O + 6-Hydroxycyclohex-1-enecarbonyl-CoA <-> 2,6-Dihydroxycyclohexane-1-carboxyl-CoA (SABIO-RK)